Organism: Homo sapiens
Source: PhosphoSitePlus regulatory sites

Modified sites with a known effect (1):
- S48 phosphorylation: PEKKRRKsNTQGPAY | function: protein stabilization | PMID 26170450

Protein: PYGO2 (pygopus family PHD finger 2)
Protein type: Cell development/differentiation; Histone-binding
UniProt: Q9BRQ0
